# ASB8 (ankyrin repeat and SOCS box containing 8)

Organism: Homo sapiens
Source: PhosphoSitePlus regulatory sites

Modified sites with a known effect (2):
- S17 phosphorylation: QSIQSKYsLSERLIR | process: signaling pathway regulation | note: IFN-beta signaling, TBK1/IKKi ubiquitination and degradation;  inhibition of IRF3 pathway | PMID 32298923
- S31 phosphorylation: RTIAAIRsFPHDNVE | domain Ank_2 | function: ubiquitination | process: signaling pathway regulation | note: induces ubiquitination of IKKB;  regulates NF-kB signaling pathway | PMID 31009856

UniProt: Q9H765
